Reaction: Glutamylcysteine-methylglyoxal hemithioacetal <-> S-Lactoyl-glutamylcysteine (SABIO-RK)

Glycine max: lactoylglutathione lyase (EC 4.4.1.5).
  Glutamylcysteine-methylglyoxal hemithioacetal => S-Lactoyl-glutamylcysteine; recombinant; pH 7.5, 30 °C; concentration(unknown compound) 0.0005625 mg/ml, concentration(Glutamylcysteine-methylglyoxal hemithioacetal) 7.8e-05 to 0.000903 M, Km(Glutamylcysteine-methylglyoxal hemithioacetal) 0.0002018 ± 4.033e-05 M, Vmax 7e-09 ± 5.08e-10 katal